One subsystem of papla-GEM, a genome-scale metabolic model of Papiliotrema laurentii: 23 reactions and 12 genes.

reaction | equation | compartment | EC | gene rule | PMID
2-oxo-4-methyl-3-carboxypentanoate decarboxylation | (2S)-2-isopropyl-3-oxosuccinate + H+ → 4-methyl-2-oxopentanoate + CO2 | cytoplasm | 2.6.1.42 | PAPLA_03250 | -
leucine transaminase | 2-oxoglutarate + L-leucine ⇌ 4-methyl-2-oxopentanoate + L-glutamate | cytoplasm | 2.6.1.42 | PAPLA_03250 | -
isoleucine transaminase | 2-oxoglutarate + L-isoleucine ⇌ (S)-3-methyl-2-oxopentanoate + L-glutamate | cytoplasm | 2.6.1.42 | PAPLA_03250 | -
valine transaminase | 2-oxoglutarate + L-valine ⇌ 3-methyl-2-oxobutanoate + L-glutamate | cytoplasm | 2.6.1.42 | PAPLA_03250 | -
2-oxo-4-methyl-3-carboxypentanoate decarboxylation | (2S)-2-isopropyl-3-oxosuccinate + H+ → 4-methyl-2-oxopentanoate + CO2 | mitochondrion | 2.6.1.42 | PAPLA_03250 | -
leucine transaminase | 2-oxoglutarate + L-leucine ⇌ 4-methyl-2-oxopentanoate + L-glutamate | mitochondrion | 2.6.1.42 | PAPLA_03250 | -
isoleucine transaminase | 2-oxoglutarate + L-isoleucine ⇌ (S)-3-methyl-2-oxopentanoate + L-glutamate | mitochondrion | 2.6.1.42 | PAPLA_03250 | -
valine transaminase, mitochondiral | 2-oxoglutarate + L-valine ⇌ 3-methyl-2-oxobutanoate + L-glutamate | mitochondrion | 2.6.1.42 | PAPLA_03250 | -
3-methyl-2-oxobutanoate hydroxymethyltransferase | 3-methyl-2-oxobutanoate + 5,10-methylenetetrahydrofolate + H2O → 2-dehydropantoate + THF | mitochondrion | 2.1.2.11 | PAPLA_01102 | -
ATP:pantothenate 4'-phosphotransferase | pantetheine + ATP → ADP + H+ + pantetheine 4'-phosphate | cytoplasm | 2.7.1.33 | PAPLA_02884 | -
ATP:pantothenate 4'-phosphotransferase | N-pantothenoylcysteine + ATP → N-[(R)-4-phosphonopantothenoyl]-L-cysteine + ADP + H+ | cytoplasm | 2.7.1.33 | PAPLA_02884 | -
2-aceto-2-hydroxybutanoate synthase | 2-oxobutanoate + H+ + pyruvate → (S)-2-acetyl-2-hydroxybutanoate + CO2 | mitochondrion | 2.2.1.6 | PAPLA_03446 | -
ketol-acid reductoisomerase (2-aceto-2-hydroxybutanoate) | (S)-2-acetyl-2-hydroxybutanoate + H+ + NADPH → (2R,3R)-2,3-dihydroxy-3-methylpentanoate + NADP(+) | mitochondrion | 1.1.1.86 | PAPLA_05800 | -
dihydroxy-acid dehydratase (2,3-dihydroxy-3-methylpentanoate) | (2R,3R)-2,3-dihydroxy-3-methylpentanoate → (S)-3-methyl-2-oxopentanoate + H2O | mitochondrion | 4.2.1.9 | PAPLA_01836 | -
acetolactate synthase | H+ + 2 pyruvate → 2-acetyllactic acid + CO2 | mitochondrion | 2.2.1.6 | PAPLA_03446 | -
acetohydroxy acid isomeroreductase | 2-acetyllactic acid + H+ + NADPH → (R)-2,3-dihydroxy-3-methylbutanoate + NADP(+) | mitochondrion | 1.1.1.86 | PAPLA_05800 | -
dihydroxy-acid dehydratase (2,3-dihydroxy-3-methylbutanoate) | (R)-2,3-dihydroxy-3-methylbutanoate → 3-methyl-2-oxobutanoate + H2O | mitochondrion | 4.2.1.9 | PAPLA_01836 | -
L-aminoadipate-semialdehyde dehydrogenase (NADPH) | ATP + H+ + L-2-aminoadipate + NADPH → AMP + diphosphate + L-allysine + NADP(+) | cytoplasm | 1.2.1.31, 1.2.1.95, 2.7.8.7 | PAPLA_01987 and PAPLA_05007 | -
2-dehydropantoate 2-reductase | 2-dehydropantoate + H+ + NADPH → (R)-pantoate + NADP(+) | cytoplasm | 1.1.1.169 | PAPLA_05842 | -
pantothenate synthase | (R)-pantoate + ATP + beta-alanine → (R)-pantothenate + AMP + diphosphate + H+ | cytoplasm | 6.3.2.1 | PAPLA_02414 | -
pantothenate kinase | (R)-pantothenate + ATP → (R)-4'-phosphopantothenic acid + ADP + H+ | cytoplasm | 2.7.1.33 | PAPLA_02884 | -
phosphopantothenate-cysteine ligase | (R)-4'-phosphopantothenic acid + CTP + L-cysteine → CMP + diphosphate + H+ + N-[(R)-4-phosphonopantothenoyl]-L-cysteine | cytoplasm | 6.3.2.5 | PAPLA_00204 | -
phosphopantothenoylcysteine decarboxylase | H+ + N-[(R)-4-phosphonopantothenoyl]-L-cysteine → CO2 + pantetheine 4'-phosphate | cytoplasm | 4.1.1.36 | PAPLA_04439 | -

Genes: PAPLA_03250, PAPLA_01102, PAPLA_05800, PAPLA_01836, PAPLA_02884, PAPLA_02414, PAPLA_00204, PAPLA_04439, PAPLA_03446, PAPLA_01987, PAPLA_05007, PAPLA_05842

Subsystem: Pantothenate and CoA biosynthesis